Cntfr+Il6st
Organism: Mus musculus

Ligands in cell-cell communication lists:
1. Clcf1+Crlf1: listed by LIANA mouse consensus
2. Cntf (Ciliary neurotrophic factor): listed by LIANA mouse consensus